# Zur regulon

Organism: Staphylococcus haemolyticus JCSC1435
Source: RegPrecise 3
Regulator type: Transcription factor
Regulation mode: repressor
Size: 12 genes in 10 operons
Method: comparative genomics reconstruction; positions are relative to the first gene's start codon

Regulated operons:
- znuC-znuB-zur. Site: CAAGTCGTAAACATTACTATTTA at -66 (score 6.2). Genes: znuC (SH1360): Zinc ABC transporter, ATP-binding protein ZnuC; znuB (SH1361): Zinc ABC transporter, inner membrane permease protein ZnuB; zur (SH1362): Zinc homeostasis transcriptional regulator Zur, Fur family.
- znuA2. Sites: CAAATCGTAATTATTACTATTTA at -188 (score 7); TAAAACGTAATGATTTTGATTTA at -35 (score 6.4). Genes: znuA2 (SH0125): Zinc ABC transporter, periplasmic-binding protein ZnuA.
- zinT. Site: TAAATCGTAATTATTACTATTTA at -34 (score 7.3). Genes: zinT (SH0645): Candidate zinc-binding lipoprotein ZinT.
- yciC. Site: TAAAACGTAATTATTACGATTTA at -44 (score 7.2). Genes: yciC (SH0144): Putative metal chaperone, involved in Zn homeostasis, GTPase of COG0523 family.
- SA2368. Sites: TAAATCAAAATCATTACGTTTTA at -254 (score 6.4); TAAATAGTAATAATTACGATTTG at -101 (score 7). Genes: SA2368 (SH0124): hypothetical protein.
- SA2203. Site: TAAATAGTAATTATTACGATTTA at -120 (score 7.3). Genes: SA2203 (SH0638): putative MFS family major facilitator transporter.
- SA0806. Site: TAAATCGTAATTATTACGTTTTA at -42 (score 7.2). Genes: SA0806 (SH2006): hypothetical protein.
- rpsN2. Site: TAAAACGTAATAATTACGATTTA at -43 (score 7.2). Genes: rpsN2 (SH1571): 30S ribosomal protein S14.
- rpmG2. Site: TAAATCGTAAGTATTCCTATTTA at -43 (score 6.5). Genes: rpmG2 (SH1572): 50S ribosomal protein L33.
- znuA. Site: AAAAACGAATTTATTACGTTTTG at -34 (score 5.4). Genes: znuA (SH0551): Zinc ABC transporter, periplasmic-binding protein ZnuA.

Biological process: Zinc homeostasis
Effector: Zinc ion, (Zn2+)
Regulator family: FUR
Regulator locus tag: SH1362
Regulog: Zur - Staphylococcaceae
